Data on one enzyme class from the literature (BRENDA) (part 8 of 12)
Natural substrates and products in Yarrowia lipolytica: NADH + ubiquinone -> ? (proton-translocating NADH-ubiquinone oxidoreductase is the largest multiprotein complex of the respiratory chain) [Kashani-Poor 2001]; NADH + ubiquinone + 6 H+[side 1] -> NAD+ + ubiquinol + 7 H+[side 2] [Verkhovskaya 2013, Roberts 2012]; no redox-coupled Na+ transport and no Na+/H+ antiporter function by the enzyme from Yarrowia lipolytica [Roberts 2012]
Substrates and products in Yarrowia lipolytica: NADH + decylubiquinone -> NAD+ + decylubiquinol (n-decylubiquinone) [Kashani-Poor 2001]; NADH + hexamineruthenium(III)-chloride -> NAD+ + ? [Kashani-Poor 2001, Droese 2005, Waletko 2005]; NADH + ubiquinone -> NAD+ + ubiquinol [Kashani-Poor 2001, Galkin 2005, Waletko 2005, Gabaldon 2005]; NADH + n-decylubiquinone + H+ -> NAD+ + n-decylubiquinol [Dröse 2002, Droese 2005, Galkin 2005, Garofano 2006]; deamino-nicotinamide-adeninedinucleotide + n-decylubiquinone -> ? + n-decylubiquinol [Kerscher 2004]; NADH + ubiquinone-1 -> NAD+ + ubiquinol-1 [Droese 2005]; NADH + hexaammineruthenium-(III)-chloride -> NAD+ + ? [Galkin 2005]; NADH + O2 -> NAD+ + superoxide radical [Galkin 2005]; the enzyme shows also rotenone-insensitive NADH:hexaammineruthenium III (HAR) oxidoreductase activity [Grivennikova 2011]; NADH + n-decylubiquinone + 5 H+[side1] -> NAD+ + n-decylubiquinol + 4 H+[side2] [Siebels 2016]
Cofactors in Yarrowia lipolytica: NADH [Kashani-Poor 2001, Droese 2005, Galkin 2005, Waletko 2005, Gabaldon 2005, Garofano 2006, Grivennikova 2011, Verkhovskaya 2013, Roberts 2012]; the enzyme contains only substoichiometric amounts of ubiquinone-9, 0.2-0.4 mol/mol [Dröse 2002]; FMN (noncovalently bound) [Verkhovskaya 2013]
Metals and ions in Yarrowia lipolytica: 4Fe-4S [Waletko 2005]; Fe2+ (8-9 FeS clusters per enzyme molecule, 8 of which are organized as a continuous eT chain connecting FMN and a ubiquinone binding site. Thermodynamic properties of FeS clusters, overview) [Verkhovskaya 2013]
Activators (+) in Yarrowia lipolytica: asolectin (activation by detergent solubilized asolectin) [Dröse 2002]; ATP (ATP in the micromolar concentration range specifically stimulates the NADH:hexaammineruthenium(III) (HAR) reductase activity catalyzed by eukaryotic complex I when assayed at low NADH and acceptor concentrations) [Grivennikova 2011]
Inhibitors (-) in Yarrowia lipolytica: 2-decyl-4-quinazolinyl amine [Kerscher 2004]; rotenone [Kerscher 2004]; 9-amino-6-chloro-2-methoxyacridine (0.0005 mM) [Droese 2005]; carbonyl-cyanide-p-trifluoro-methoxy-phenylhydrazone (0.001 mM) [Droese 2005]; nigericin (0.0125 mM) [Droese 2005]; rotenone (0.001 mM) [Droese 2005]; 2-decyl-4-quinazolinyl amine (0.00022 mM) [Galkin 2005]; antimycin A (0.0009 mM) [Galkin 2005]; diphenyleineiodonium (does not inhibit superoxide generation) [Galkin 2005]; rotenone (does not inhibit superoxide generation) [Galkin 2005]; Sodium azide (10 mM) [Galkin 2005]; Stigmatellin (0.001 mM) [Galkin 2005]; 2-decyl-4-quinazolinyl amine (0.002 mM, strong inhibitor) [Garofano 2006]; 2-n-decyl-quinazolin-4-yl-amine (transport is completely sensitive to 2-n-decyl-quinazolin-4-yl-amine) [Siebels 2016]; 5-(N-ethyl-N-isopropyl)amiloride (inhibits of complex I and increases the membrane conductivity) [Siebels 2016]; Zn2+ (0.1 mM, reversible stabilization of inactive form) [Siebels 2016]
KM in Yarrowia lipolytica: 0.007 mM for n-decylubiquinone (mutant P232G (49000 Da subunit)) [Kerscher 2004]; 0.012 mM for n-decylubiquinone (mutant T157I (30000 Da subunit)) [Kerscher 2004]; 0.014 mM for n-decylubiquinone (mutant R211W (30000 Da subunit)) [Kerscher 2004]; 0.016 mM for n-decylubiquinone (mutant D228Q (49000 Da subunit)) [Kerscher 2004]; 0.017 mM for n-decylubiquinone (mutant S416P (49000 Da subunit)) [Kerscher 2004]; 0.021 mM for n-decylubiquinone (mutant F87L (49000 Da subunit)) [Kerscher 2004]; 0.029 mM for n-decylubiquinone (mutant R231E (49000 Da subunit)) [Kerscher 2004]; 0.039 mM for n-decylubiquinone (mutant S416A (49000 Da subunit)) [Kerscher 2004]
Specific activity in Yarrowia lipolytica: 64 µmol/min/mg (NADH:hexamineruthenium(III)-chloride oxidoreductase activity) [Kashani-Poor 2001]; 4.1 µmol/min/mg (in 20 mM MOPS containing 50 mM KCl at pH 7.4, using n-decylubiquinone as substrate) [Droese 2005]; 4.8 µmol/min/mg (in 20 mM MOPS containing 50 mM KCl at pH 7.4, using ubiquinone-1 as substrate) [Droese 2005]; 39.1 µmol/min/mg (in 20 mM MOPS containing 50 mM KCl at pH 7.4, using hexamineruthenium(III)-chloride as substrate) [Droese 2005]; 2.3 µmol/min/mg (mutant enzyme R141M, NADH-dependent activity of complex 1 containing proteoliposomes using n-decylubiquinone as substrate) [Galkin 2005]; 5.5 µmol/min/mg (wild type enzyme, NADH-dependent activity of complex 1 containing proteoliposomes using n-decylubiquinone as substrate) [Galkin 2005]; 16.1 µmol/min/mg (mutant enzyme R141M, NADH-dependent activity of complex 1 containing proteoliposomes using hexaammineruthenium-(III)-chloride as substrate) [Galkin 2005]; 23 µmol/min/mg (wild type enzyme, NADH-dependent activity of complex 1 containing proteoliposomes using hexaammineruthenium-(III)-chloride as substrate) [Galkin 2005]; 0.62 µmol/min/mg (mutant enzyme H129A, using hexamineruthenium(III)-chloride as substrate) [Waletko 2005]; 0.84 µmol/min/mg (wild type enzyme, using hexamineruthenium(III)-chloride as substrate) [Waletko 2005]
Function in Yarrowia lipolytica: the accessory subunits of eukaryotic complex I bear an allosteric ATP binding site [Grivennikova 2011]; evolution (bacterial Complex I is about half the size of the mitochondrial enzyme and is composed of only 13, in Escherichia coli, subunits representing a minimum functional version of the mitochondrial enzyme of eukaryotes and performing the same function of coupling redox reaction to proton translocation. Prokaryotic Complex I is much more fragile than the eukaryotic mitochondrial enzyme) [Verkhovskaya 2013]; potential energy profile for the Complex I substrates and cofactors, overview. Redox potentials of mitochondrial respiratory complexes, overview. Two domains, hydrophilic and hydrophobic, constitute Complex I. The hydrophilic domain of Complex I contains noncovalently bound FMN and 8-9 FeS clusters, 8 of which are organized as a continuous eT chain connecting FMN and a UQ binding site. One or two UQ-binding sites are located at the interface between the hydrophilic and membrane Complex I domains or in the membrane domain close to the interface area. The hydrophilic domain is composed of 6 or 7 core subunits and protrudes to cytoplasm or mitochondrial matrix. The substrate binding site is located in the open cleft on the surface of the protein. The conserved residues aligning this solvent-accessible cavity form an unusual Rossmann fold, which provides tight packing of the substrate, ensures the planar condensed system of the nicotinamide and the FMN isoalloxazine rings and therefore determines high affinity to NADH, substrate specificity and high rate of hydride transfer to FMN. Structure-function modeling, different mechanistic models, detailed overview [Verkhovskaya 2013]; physiological function (Complex I catalyzes two-electron NADH oxidation and ubiquinone reduction coupled to the transmembrane translocation of 3 or 4H+ from negatively charged side (N-side, cytoplasm or mitochondrial matrix) to positively charged side (P-side, periplasm or mitochondrial intermembrane space) of the membrane per 2 electrons) [Verkhovskaya 2013]
Localisation in Yarrowia lipolytica: mitochondrial membrane [Kashani-Poor 2001, Dröse 2002]; mitochondrion (membrane) [Kashani-Poor 2001]; mitochondrion (constitutively high content) [Kashani-Poor 2001]; mitochondrion [Galkin 2005, Waletko 2005]; mitochondrial membrane (alternative NADH dehydrogenase activity is located exclusively at the external face of the mitochondrial inner membrane) [Garofano 2006]; mitochondrion (submitochondrial fragments) [Grivennikova 2011]; mitochondrial inner membrane [Verkhovskaya 2013, Roberts 2012]; membrane [Siebels 2016]
Post-translational modification in Yarrowia lipolytica: lipoprotein (the phospholipid content varies between 26 and 66 mol phosphate per mol of complex in different batches. Complex 1 purified by affinity chromatography can be fully reactivated by returning phosphatidylcholine, phosphatidylethanolamine and cardiolipin, the phospholipids removed by the purification procedure) [Dröse 2002]
Variants in Yarrowia lipolytica: E107A (mutation in the 49000 Da subunit, no effect on complex I contant, mutant enzyme displays no deamino-nicotinamide-adeninedinucleotide:N-decylubiquinone activity) [Kerscher 2004]; F87L (mutation in the 49000 Da subunit, no effect on complex I content, deamino-nicotinamide-adeninedinucleotide:N-decylubiquinone activity is reduced to aboput 60% of the parental strain value. The KM-value for n-decylubiquinone and the I50 value for rotenone are noemal) [Kerscher 2004]; P232Q (mutation in thge 49000 Da subunit. Complex I assembly is severly impaired in this mutant. Deamino-nicotinamide-adeninedinucleotide:N-decylubiquinone activity is less than 20% of the normal value) [Kerscher 2004]; R199W (mutation in the 30000 Da subunit, no significant alterations in complex I content or activity can be abserved in isolated mitochondrial membranes) [Kerscher 2004]; R231E (mutation in the 49000 Da subunit of the complex, mutation has no effect on complex I content. Its deamino-nicotinamide-adeninedinucleotide:N-decylubiquinone activity is slightly reduced and its Km-value is somewhat elevated) [Kerscher 2004]; R231Q (mutation in the 49000 Da subunit of the complex, no difference to wild-type enzyme in activity and stability) [Kerscher 2004]; S416A (mutation in the 49000 Da subunit of the complex, mutation has no effect on complex I content. Its deamino-nicotinamide-adeninedinucleotide:N-decylubiquinone activity is slightly reduced. KM-value and I50 value for rotenone are both significantly higher than in the parental strain) [Kerscher 2004]; S416P (mutation in the 49000 Da subunit of the complex, no difference to wild-type enzyme in activity and stability) [Kerscher 2004]; T157I (mutation in the 30000 Da subunit, no significant alterations in complex I content or activity can be abserved in isolated mitochondrial membranes) [Kerscher 2004]; R141M (reduced activity compared to wild type enzyme) [Galkin 2005]; H129A (fully assembled but destabilized enzyme, without deamino-NADH:ubiquinone oxidoreductase activity) [Waletko 2005]
Subunits in Yarrowia lipolytica: consists of 37 subunits [Gabaldon 2005]; two domains, hydrophilic and hydrophobic, constitute Complex I. The hydrophilic domain of Complex I contains noncovalently bound FMN and 8-9 FeS clusters, 8 of which are organized as a continuous eT chain connecting FMN and a UQ binding site. One or two UQ-binding sites are located at the interface between the hydrophilic and membrane Complex I domains or in the membrane domain close to the interface area. The hydrophilic domain is composed of 6 or 7 core subunits and protrudes to cytoplasm or mitochondrial matrix. The substrate binding site is located in the open cleft on the surface of the protein. The conserved residues aligning this solvent-accessible cavity form an unusual Rossmann fold, which provides tight packing of the substrate, ensures the planar condensed system of the nicotinamide and the FMN isoalloxazine rings and therefore determines high affinity to NADH, substrate specificity and high rate of hydride transfer to FMN [Verkhovskaya 2013]
pH optimum in Yarrowia lipolytica: 8 (assay at) [Grivennikova 2011]; 7.5 (assay at) [Roberts 2012]
Temperature optimum in Yarrowia lipolytica: 30 °C (assay at) [Grivennikova 2011]; 32-37 °C (assay at) [Roberts 2012]
Cloning in Yarrowia lipolytica: expression in Yarrowia lipolytica [Siebels 2016]
Purification in Yarrowia lipolytica: efficient large scale purification of His-tagged proton translocating complex [Kashani-Poor 2001]; TSKgel 4000SW gel filtration [Droese 2005]; Ni2+-affinity chromatography and gel filtration [Waletko 2005]; Sepharose Fast Flow column chromatography [Garofano 2006]; solubilized by n-dodecyl-beta-D-maltoside [Siebels 2016]
Natural substrates and products in Homo sapiens: NADH + H+ + ubiquinone -> NAD+ + ubiquinol (NADH:ubiquinone oxidoreductase or complex I is a large multisubunit assembly of the mitochondrial inner membrane that channels high-energy electrons from metabolic NADH into the electron transport chain. Its dysfunction is associated with a range of progressive neurological disorders, often characterized by a very early onset and short devastating course. Reduction in cellular complex I activity leads to a depolarization of the mitochondrial membrane potential, resulting in a decreased supply of mitochondrial ATP to the Ca2+-ATPases of the intracellular stores and thus to a reduced Ca2+ content of these stores) [Willems 2008]; NADH:ubiquinone oxidoreductase (EC 1.6.5.3) constitutes the entry point of electrons in the electron transport chain. Mitochondrial NADH:ubiquinone oxidoreductase or complex I (CI) is a frequently affected enzyme in cases of mitochondrial disorders [Willems 2009]
Substrates and products in Homo sapiens: NADH + ubiquinone -> NAD+ + ubiquinol [Smeitink 2001, Gabaldon 2005]; NADH + oxidized coenzyme Q1 + 5 H+[side1] -> NAD+ + reduced coenzyme Q1 + 4 H+[side2] [Elguindy 2015]
Cofactors in Homo sapiens: NADH [Smeitink 2001, Shimada 2006, Sarkar 2005, Gabaldon 2005, Willems 2008, Larosa 2012, Elguindy 2015]; FAD [Elguindy 2015]; no cofactor: deamino-NADH [Elguindy 2015]
Activators (+) in Homo sapiens: malate [Parihar 2008]; pyruvate [Parihar 2008]; rotenone (chronic rotenone treatment (100 nanomol, 72 h) increases fully assembled complex I in human skin fibroblasts) [Verkaart 2007]
Inhibitors (-) in Homo sapiens: rotenone (RCC-I inactivation causes a dramatic decrease in mitochondrial NO that is not affected by Mn (III) porphyrin 5,10,15,20-tetrakis(benzoic acid) porphyrin. RCC-I inactivation drastically increases mitochondrial reactive oxygen species, which is prevented when mitochondrial nitric oxide synthase is inhibited or cells are treated with Mn (III) porphyrin 5,10,15,20-tetrakis(benzoic acid) porphyrin. Inactivation of RCC-I in SHSY cells dramatically increases tyrosine nitration of mitochondrial proteins that is fully prevented when mitochondrial nitric oxide synthase is inactivated. RCC-I inactivation leads cytochrome c to diffuse into the cytoplasm indicating its release from the mitochondria) [Parihar 2008]; rotenone (when complex I activity is chronically reduced by 80% using 100 nanomol rotenone, the percentage of moving mitochondria decreases from 79% to 50% and reduce their velocity by 30%) [Koopman 2007]; rotenone (reduces complex I activity, which is accompanied by increasing production of cellular superoxide) [Verkaart 2007]; COX I mutant cybrids show a 80% reduction in complex I enzymatic activity in isolated mitochondria as compared with control cybrids [Li 2007]; rotenone (inhibits complex I followed by apoptosis. 40% decrease of dopamine content suppresses rotenone-induced apoptosis. 30% increase of dopamine content by inhibition of dopamine metabolism enhances rotenone-induced apoptosis. Depletion of intracellular dopamine using reserpine (0.0001-0.01 mM) also prevents rotenone-induced apoptosis, and this effect is counteracted by dopamine (0.01-0.1 mM) replenishment. Inhibition of dopamine reverse transport increases cytosolic dopamine and enhances rotenone-induced apoptosis. Rotenone induces dopamine redistribution from vesicles to the cytosol. Rotenone stimulates reactive oxygen species and protein carbonylation and decreases the antioxidant glutathione. Addition of the antioxidant N-acetylcysteine (3 mM), prevents dopamine being expelled from vesicles and inhibits rotenone-induced apoptosis) [Watabe 2007]; rotenone [Powers 2007, Lund 2008, Elguindy 2015]; 2',3'-dideoxycytidine (0.001 mM prevents the phosphorylation of the NDUFB11 subunit of complex I) [Lund 2008]; 3'-azido-3'-deoxythymidine (0.01 and 0.05 mM prevent the phosphorylation of the NDUFB11 subunit of complex I. This is associated with a decrease in complex I activity) [Lund 2008]; 3'-azido-3'-deoxythymidine monophosphate (0.15 mM prevents the phosphorylation of the NDUFB11 subunit of complex I. This is associated with a decrease in complex I activity) [Lund 2008]
Inhibitors (-) in Homo sapiens: 2-n-heptyl-4-hydroxyquinoline-N-oxide [Elguindy 2015]
Ki in Homo sapiens: 0.00075 mM for 2-n-heptyl-4-hydroxyquinoline-N-oxide (pH 7.0, 30°C, N-terminally tagged protein) [Elguindy 2015]; 0.00104 mM for 2-n-heptyl-4-hydroxyquinoline-N-oxide (pH 7.0, 30°C, N-terminally tagged protein) [Elguindy 2015]
Specific activity in Homo sapiens: 6.77 µmol/min/mg (pH 7.0, 30°C, N-terminally tagged protein) [Elguindy 2015]; 7.52 µmol/min/mg (pH 7.0, 30°C, N-terminally tagged protein) [Elguindy 2015]
Function in Homo sapiens: malfunction (defects in complex I are the most frequent cause of human respiratory disorders. Substitution L158P does not lead to any respiratory enzyme defects when present in the heteroplasmic state in a patient with chronic progressive external ophthalmoplegia) [Larosa 2012]; physiological function (after reconstituting isolated AIFM1 into bacterial or mitochondrial membranes, N-terminally tagged AIFM1 displays substantial NADH:O2 activity and supports NADH-linked proton pumping activities in the host membranes. Overexpressing N-terminally tagged AIFM1 and AIF-homologous mitochondrion-associated inducer of death AMID enhances the growth of a double knock-out Escherichia coli strain lacking complex I and NDH-2. C-terminally tagged AIFM1 and NADH-binding site mutants of N-terminally tagged AIFM1 and AMID fail to show both NADH:O2 activity and the growth-enhancing effect) [Elguindy 2015]; physiological function (after reconstituting isolated AIFM2 into bacterial or mitochondrial membranes, N-terminally tagged AIFM2 displays substantial NADH:O2 activity and supports NADH-linked proton pumping activities in the host membranes. Overexpressing N-terminally tagged AIFM1 and AIFM2 enhances the growth of a double knock-out Escherichia coli strain lacking complex I and NDH-2. NADH-binding site mutants of N-terminally tagged AIFM1 and AIFM2 fail to show both NADH:O2 activity and the growth-enhancing effect) [Elguindy 2015]
Localisation in Homo sapiens: mitochondrion [Huang 2007, Sarkar 2005, Koopman 2007, Verkaart 2007, Wani 2008, Li 2007, Watabe 2007, Lebon 2007, Powers 2007, Ben-Shachar 2007, Lund 2008, Willems 2009, Larosa 2012, Elguindy 2015]; mitochondrial membrane [Willems 2008]; membrane [Elguindy 2015]
Source tissue in Homo sapiens: chorionic villus [Smeitink 2001]; muscle (skeletal) [Smeitink 2001]; skin fibroblast (cell culture) [Smeitink 2001]; cervical carcinoma cell [Shimada 2006]; intestinal epithelium [Sarkar 2005]; SHSY cell [Parihar 2008]; skin fibroblast [Koopman 2007, Lin 2008, Koopman 2008, Willems 2008]; skin fibroblast (fully assembled complex I is decreased in patient skin fibroblasts) [Verkaart 2007]; transmitochondrial cell line, cybrids from a patient with a multisystem mitochondrial disorder with a G6930A nonsense mutation in the COX I gene. G6930A mutation causes a disruption in the assembly and defective activity of complex VI [Li 2007]; SH-SY5Y cell [Watabe 2007]; muscle (severe decrease of complex I activity in a patient with Leigh syndrome and an elevated complex IV/complex I activity ratio) [Lebon 2007]; skin fibroblast (complex I activity in cultured skin fibroblasts is in the normal range in a patient with Leigh syndrome, but complex IV/complex I activity ratio is significantly elevated and complex I/citrate synthase is decreased) [Lebon 2007]; blood platelet [Powers 2007]; basal ganglion (in the high positive schizophrenic group a positive correlation exists between cerebral glucose metabolism and complex I activity in the basal ganglia (lentiform nucleus including the putamen and globus pallidus) and the thalamus, but reaches significance only for its left side) [Ben-Shachar 2007]; blood platelet (complex I activity is significantly higher in high positive schizophrenics as compared to control subjects and low positive schizophrenic patients. In low positive schizophrenic patients complex I activity does not differ from that of the control group. Entering age and gender as covariates has no effect on the significance of difference in complex I activity between subject groups. Significant positive correlation between complex I activity and the severity of positive symptoms) [Ben-Shachar 2007]; brain stem (in the low positive schizophrenic group, a region of negative correlation between cerebral glucose metabolism and complex I activity is identified bilaterally in the cerebellum and brainstem) [Ben-Shachar 2007]; cerebellum (in the low positive schizophrenic group, a region of negative correlation between cerebral glucose metabolism and complex I activity is identified bilaterally in the cerebellum and brainstem) [Ben-Shachar 2007]; in the control group, no areas of significant positive or negative correlation between cerebral glucose metabolism and peripheral complex I activity exist [Ben-Shachar 2007]
Source tissue in Homo sapiens: thalamus (in the high positive schizophrenic group a positive correlation exists between cerebral glucose metabolism and complex I activity in the basal ganglia (lentiform nucleus including the putamen and globus pallidus) and the thalamus, but reaches significance only for its left side) [Ben-Shachar 2007]; Hep-G2 cell [Lund 2008]; blood platelet (NADH dehydrogenase activity in the platelets of patients with Parkinson's disease from an Indian population is lower than that in healthy age and gender-matched controls) [Varghese 2009]
Variants in Homo sapiens: mutation in the first intron of the NDUFS7 gene (c.17-1167 C > G), creates a strong donor splice site resulting in the generation of a cryptic exon, shows marked decrease of fully assembled complex I [Lebon 2007]
Subunits in Homo sapiens: the enzyme complex consists of at least 43 proteins, seven are encoded by the mitochondrial genome, while the remainder are encoded by the nuclear genome [Smeitink 2001]; consists of 45 subunits [Gabaldon 2005]
Cloning in Homo sapiens: expression in Escherichia coli [Elguindy 2015]
Purification in Homo sapiens: immunocapture-purified [Lund 2008]
Application in Homo sapiens: medicine (a deficient activity of the NADH:ubiquinone oxidoreductase enzyme complex is frequently observed in clinical heterogeneous group of mitochondrial disorders with Leigh (-like) disease as the main contributor. Enzyme complex activity measurement in skeletal muscle is the mainstay of the diagnostic process. Fibroblast studies are a prerequisite whenever prenatal enzyme diagnostic is considered) [Smeitink 2001]; crucial role for mitochondrial nitric oxide synthase in oxidative stress caused by mitochondrial complex I inactivation [Parihar 2008]; reduction in complex I activity results in a decrease in mitochondrial movement which is compensated for by an increase in mitochondrial length and degree of branching and an enhanced diffusion of matrix constituents [Koopman 2007]; medicine (superoxide production is increased in children with inherited complex I deficiency, which is primarily a consequence of the reduction in cellular complex I activity and not of a further leakage of electrons from mutationally malformed complexes) [Verkaart 2007]; medicine (complex I deficient patients show a specific increase in superoxide dismutase activity. Reactive oxygen species production remains significantly elevated in complex I deficient patients compared to controls, whereas glutathione peroxidase, catalase and glutathione-S-transferase are significantly reduced. Information on the status of reactive oxygen species and marking the alteration of reactive oxygen species scavenging enzymes in peripheral lymphocytes or lymphoblast cell lines will provide a better way to design antioxidant therapies for such disorders like complex I deficiency) [Wani 2008]; an assembled complex IV helps to maintain complex I in mammalian cells [Li 2007]; medicine (identification of a NDUFS7 mutation in a consanguineous family with Leigh syndrome and isolated complex I deficiency) [Lebon 2007]; medicine (a systemic defect in complex I activity is not present in early Huntington's disease when striatal neuronal degeneration is already present) [Powers 2007]; medicine (correlation between peripheral complex I activity and cerebral glucose metabolism in regions implicated in schizophrenia, may be a pathological factor that is differentially expressed in subgroups of schizophrenic patients) [Ben-Shachar 2007]; drug development (nucleoside analog reverse transcriptase inhibitors are capable of affecting complex I activity in a non-polymerase-gamma/mtDNA mediated pathway. Elevations in superoxide produced at complex I caused by nucleoside analog reverse transcriptase inhibitors can provide a mechanism for the oxidative stress observed with these drugs) [Lund 2008]
Application in Homo sapiens: medicine (cellular levels of reactive oxygen species are significantly increased in cells of patients with nDNA-inherited isolated complex I deficiency. This increase is associated with variable decreases in the amount and intrinsic catalytic activity of complex I. Chronic treatment with a vitamin E derivative (Trolox) increases the amount of complex I and might provide an experimental basis for the use of antioxidants to treat complex I deficient patients) [Lin 2008]; medicine (cellular levels of reactive oxygen species are significantly increased in cells of patients with DNA-inherited isolated complex I deficiency. This increase is associated with variable decreases in the amount and intrinsic catalytic activity of complex I. Chronic treatment with a vitamin E derivative (Trolox) increases the amount of complex I and might provide an experimental basis for the use of antioxidants to treat complex I deficient patients) [Koopman 2008]; medicine (NADH dehydrogenase activity in the platelets of patients with Parkinson's disease from an Indian population is lower than that in healthy age and gender-matched controls. The study contribute to the evidence of mitochondrial dysfunction playing a major role in the disease mechanism of Parkinson's disease and opens avenues for therapeutic intervention) [Varghese 2009]

Enzyme: EC 7.1.1.2: NADH:ubiquinone reductase (H+-translocating).
Protein in Yarrowia lipolytica: studied in [Kashani-Poor 2001, Dröse 2002, Kerscher 2004, Droese 2005, Galkin 2005, Waletko 2005, Gabaldon 2005, Garofano 2006, Verkhovskaya 2013, Roberts 2012]; var. alkalitolerance [Grivennikova 2011]; nugm (Q9UUU0) (NUGM, 30-kDa subunit of complex I) [Siebels 2016]
Names used in Yarrowia lipolytica: complex 1 [Dröse 2002]; NADH:ubiquinone oxidoreductase [Dröse 2002, Kerscher 2004, Droese 2005, Galkin 2005, Waletko 2005, Gabaldon 2005, Verkhovskaya 2013, Roberts 2012]; complex I [Kerscher 2004, Droese 2005, Galkin 2005, Waletko 2005, Gabaldon 2005, Verkhovskaya 2013, Roberts 2012]; type I NADH dehydrogenase [Galkin 2005]; alternative NADH: ubiquinone oxidoreductase [Garofano 2006]; NADH: n-decylubiquinone oxidoreductase [Garofano 2006]; NADH:DBQ oxidoreductase [Garofano 2006]; proton-translocating NADH: ubiquinone oxidoreductase [Garofano 2006]; respiratory chain complex I [Garofano 2006]; mitochondrial NADH:ubiquinone oxidoreductase [Grivennikova 2011]; NADH:HAR reductase [Grivennikova 2011]; respiratory complex I [Grivennikova 2011, Roberts 2012]
Protein in Homo sapiens: studied in [Smeitink 2001, Shimada 2006, Huang 2007, Sarkar 2005, Gabaldon 2005, Parihar 2008, Koopman 2007, Verkaart 2007, Wani 2008, Li 2007, Watabe 2007, Lebon 2007, Powers 2007, Ben-Shachar 2007, Lund 2008, Lin 2008, Koopman 2008, Willems 2008, Willems 2009, Larosa 2012]; patients with Parkinson's disease from an Indian population [Varghese 2009]; AIFM1 (O95831), AIFM2 (Q9BRQ8) [Elguindy 2015]
Names used in Homo sapiens: NADH dehydrogenase 1 alpha subcomplex 5 (NDUFA5) [Shimada 2006]; complex I [Huang 2007, Gabaldon 2005, Koopman 2007, Verkaart 2007, Wani 2008, Li 2007, Watabe 2007, Lebon 2007, Powers 2007, Ben-Shachar 2007, Lund 2008, Larosa 2012]; NADH:ubiquinone oxidoreductase [Huang 2007, Gabaldon 2005, Verkaart 2007, Koopman 2008, Larosa 2012]; NADH dehydrogenase subunit 5 [Sarkar 2005]; ND5 [Sarkar 2005]; RCC-I [Parihar 2008]; respiratory chain complex I [Parihar 2008]; NADH dehydrogenase [Wani 2008]; NADH-ubiquinone oxidoreductase [Li 2007, Lebon 2007]; NADH:cytochrome c reductase [Powers 2007]; NCCR [Powers 2007]; NADH CoQ reductase [Ben-Shachar 2007]; NADH:CoQ1 oxidoreductase [Lund 2008]; type-II NADH dehydrogenase TgNDH2-I [Lin 2008]; NADH coenzyme Q dehydrogenase [Varghese 2009]; AIF-homologous mitochondrion-associated inducer of death [Elguindy 2015]; AIFM1 [Elguindy 2015]; AIFM2 [Elguindy 2015]; AmiD [Elguindy 2015]; apoptosis-inducing factor 1 [Elguindy 2015]

References:
[Kashani-Poor 2001] Kashani-Poor, N.; Kerscher, S.; Zickermann, V.; Brandt, U. Efficient large scale purification of his-tagged proton translocating NADH:ubiquinone oxidoreductase (complex I) from the strictly aerobic yeast Yarrowia lipolytica (2001), Biochim. Biophys. Acta, 1504, 363-370.
[Smeitink 2001] Smeitink, J.; Sengers, R.; Trijbels, F.; Van den Heuvel, L. Human NADH:ubiquinone oxidoreductase (2001), J. Bioenerg. Biomembr., 33, 259-266.
[Dröse 2002] Dröse, S.; Zwicker, K.; Brandt, U. Full recovery of the NADH:ubiquinone activity of complex I (NADH:ubiquinone oxidoreductase) from Yarrowia lipolytica by the addition of phospholipids (2002), Biochim. Biophys. Acta, 1556, 65-72.
[Kerscher 2004] Kerscher, S.; Grgic, L.; Garofano, A.; Brandt, U. Application of the yeast Yarrowia lipolytica as a model to analyse human pathogenic mutations in mitochondrial complex I (NADH:ubiquinone oxidoreductase) (2004), Biochim. Biophys. Acta, 1659, 197-205.
[Shimada 2006] Shimada, T.; Moriuchi, R.; Mori, T.; Yamada, K.; Ishimaru, T.; Katamine, S. Identification of NADH dehydrogenase 1 alpha subcomplex 5 capable to transform murine fibroblasts and overexpressed in human cervical carcinoma cell lines (2006), Biochem. Biophys. Res. Commun., 339, 852-857.
[Droese 2005] Droese, S.; Galkin, A.; Brandt, U. Proton pumping by complex I (NADH:ubiquinone oxidoreductase) from Yarrowia lipolytica reconstituted into proteoliposomes (2005), Biochim. Biophys. Acta, 1710, 87-95.
[Huang 2007] Huang, G.; Chen, Y.; Lu, H.; Cao, X. Coupling mitochondrial respiratory chain to cell death: an essential role of mitochondrial complex I in the interferon-beta and retinoic acid-induced cancer cell death (2007), Cell Death Differ., 14, 327-337.
[Sarkar 2005] Sarkar, M.; Das, S.; Bandyopadhaya, A.; Ray, K.; Chaudhuri, K. Upregulation of human mitochondrial NADH dehydrogenase subunit 5 in intestinal epithelial cells is modulated by Vibrio cholerae pathogenesis (2005), FEBS Lett., 579, 3449-3460.
[Galkin 2005] Galkin, A.; Brandt, U. Superoxide radical formation by pure complex I (NADH:ubiquinone oxidoreductase) from Yarrowia lipolytica (2005), J. Biol. Chem., 280, 30129-30135.
[Waletko 2005] Waletko, A.; Zwicker, K.; Abdrakhmanova, A.; Zickermann, V.; Brandt, U.; Kerscher, S. Histidine 129 in the 75-kDa subunit of mitochondrial complex I from Yarrowia lipolytica is not a ligand for [Fe4S4] cluster N5 but is required for catalytic activity (2005), J. Biol. Chem., 280, 5622-5625.
[Gabaldon 2005] Gabaldon, T.; Rainey, D.; Huynen, M.A. Tracing the evolution of a large protein complex in the eukaryotes, NADH:ubiquinone oxidoreductase (Complex I) (2005), J. Mol. Biol., 348, 857-870.
[Garofano 2006] Garofano, A.; Eschemann, A.; Brandt, U.; Kerscher, S. Substrate-inducible versions of internal alternative NADH: ubiquinone oxidoreductase from Yarrowia lipolytica (2006), Yeast, 23, 1129-1136.
[Parihar 2008] Parihar, M.S.; Parihar, A.; Villamena, F.A.; Vaccaro, P.S.; Ghafourifar, P. Inactivation of mitochondrial respiratory chain complex I leads mitochondrial nitric oxide synthase to become pro-oxidative (2008), Biochem. Biophys. Res. Commun., 367, 761-767.
[Koopman 2007] Koopman, W.J.; Hink, M.A.; Verkaart, S.; Visch, H.J.; Smeitink, J.A.; Willems, P.H. Partial complex I inhibition decreases mitochondrial motility and increases matrix protein diffusion as revealed by fluorescence correlation spectroscopy (2007), Biochim. Biophys. Acta, 1767, 940-947.
[Verkaart 2007] Verkaart, S.; Koopman, W.J.; van Emst-de Vries, S.E.; Nijtmans, L.G.; van den Heuvel, L.W.; Smeitink, J.A.; Willems, P.H. Superoxide production is inversely related to complex I activity in inherited complex I deficiency (2007), Biochim. Biophys. Acta, 1772, 373-381.
[Wani 2008] Wani, A.A.; Rangrez, A.Y.; Kumar, H.; Bapat, S.A.; Suresh, C.G.; Barnabas, S.; Patole, M.S.; Shouche, Y.S. Analysis of reactive oxygen species and antioxidant defenses in complex I deficient patients revealed a specific increase in superoxide dismutase activity (2008), Free Radic. Res., 42, 415-427.
[Li 2007] Li, Y.; DAurelio, M.; Deng, J.H.; Park, J.S.; Manfredi, G.; Hu, P.; Lu, J.; Bai, Y. An assembled complex IV maintains the stability and activity of complex I in mammalian mitochondria (2007), J. Biol. Chem., 282, 17557-17562.
[Watabe 2007] Watabe, M.; Nakaki, T. Mitochondrial complex I inhibitor rotenone-elicited dopamine redistribution from vesicles to cytosol in human dopaminergic SH-SY5Y cells (2007), J. Pharmacol. Exp. Ther., 323, 499-507.
[Lebon 2007] Lebon, S.; Minai, L.; Chretien, D.; Corcos, J.; Serre, V.; Kadhom, N.; Steffann, J.; Pauchard, J.Y.; Munnich, A.; Bonnefont, J.P.; Roetig, A. A novel mutation of the NDUFS7 gene leads to activation of a cryptic exon and impaired assembly of mitochondrial complex I in a patient with Leigh syndrome (2007), Mol. Genet. Metab., 92, 104-108.
[Powers 2007] Powers, W.J.; Haas, R.H.; Le, T.; Videen, T.O.; Hershey, T.; McGee-Minnich, L.; Perlmutter, J.S. Normal platelet mitochondrial complex I activity in Huntingtons disease (2007), Neurobiol. Dis., 27, 99-101.
[Ben-Shachar 2007] Ben-Shachar, D.; Bonne, O.; Chisin, R.; Klein, E.; Lester, H.; Aharon-Peretz, J.; Yona, I.; Freedman, N. Cerebral glucose utilization and platelet mitochondrial complex I activity in schizophrenia: A FDG-PET study (2007), Prog. Neuropsychopharmacol. Biol. Psychiatry, 31, 807-813.
[Lund 2008] Lund, K.C.; Wallace, K.B. Adenosine 3,5-cyclic monophosphate (cAMP)-dependent phosphoregulation of mitochondrial complex I is inhibited by nucleoside reverse transcriptase inhibitors (2008), Toxicol. Appl. Pharmacol., 226, 94-106.
[Lin 2008] Lin, S.S.; Kerscher, S.; Saleh, A.; Brandt, U.; Gross, U.; Bohne, W. The Toxoplasma gondii type-II NADH dehydrogenase TgNDH2-I is inhibited by 1-hydroxy-2-alkyl-4(1H)quinolones (2008), Biochim. Biophys. Acta, 1777, 1455-1462.
[Koopman 2008] Koopman, W.J.; Verkaart, S.; van Emst-de Vries, S.E.; Grefte, S.; Smeitink, J.A.; Nijtmans, L.G.; Willems, P.H. Mitigation of NADH:ubiquinone oxidoreductase deficiency by chronic Trolox treatment (2008), Biochim. Biophys. Acta, 1777, 853-859.
[Willems 2008] Willems, P.H.; Valsecchi, F.; Distelmaier, F.; Verkaart, S.; Visch, H.J.; Smeitink, J.A.; Koopman, W.J. Mitochondrial Ca2+ homeostasis in human NADH:ubiquinone oxidoreductase deficiency (2008), Cell Calcium, 44, 123-133.
[Willems 2009] Willems, P.H.; Smeitink, J.A.; Koopman, W.J. Mitochondrial dynamics in human NADH:ubiquinone oxidoreductase deficiency (2009), Int. J. Biochem. Cell Biol., 41, 1773-1782.
[Varghese 2009] Varghese, M.; Pandey, M.; Samanta, A.; Gangopadhyay, P.K.; Mohanakumar, K.P. Reduced NADH coenzyme Q dehydrogenase activity in platelets of Parkinsons disease, but not Parkinson plus patients, from an Indian population (2009), J. Neurol. Sci., 279, 39-42.
[Grivennikova 2011] Grivennikova, V.G.; Gladyshev, G.V.; Vinogradov, A.D. Allosteric nucleotide-binding site in the mitochondrial NADH:ubiquinone oxidoreductase (respiratory complex I) (2011), FEBS Lett., 585, 2212-2216.
[Verkhovskaya 2013] Verkhovskaya, M.; Bloch, D.A. Energy-converting respiratory Complex I: on the way to the molecular mechanism of the proton pump (2013), Int. J. Biochem. Cell Biol., 45, 491-511.
[Roberts 2012] Roberts, P.G.; Hirst, J. The deactive form of respiratory complex I from mammalian mitochondria is a Na+/H+ antiporter (2012), J. Biol. Chem., 287, 34743-34751.
[Larosa 2012] Larosa, V.; Coosemans, N.; Motte, P.; Bonnefoy, N.; Remacle, C. Reconstruction of a human mitochondrial complex I mutation in the unicellular green alga Chlamydomonas (2012), Plant J., 70, 759-768.
[Siebels 2016] Siebels, I.; Droese, S. Charge translocation by mitochondrial NADH ubiquinone oxidoreductase (complex I) from Yarrowia lipolytica measured on solid-supported membranes (2016), Biochem. Biophys. Res. Commun., 479, 277-282 .
[Elguindy 2015] Elguindy, M.M.; Nakamaru-Ogiso, E. Apoptosis-inducing factor (AIF) and its family member protein, AMID, are rotenone-sensitive NADH ubiquinone oxidoreductases (NDH-2) (2015), J. Biol. Chem., 290, 20815-20826 .